Pathway figure: Natural Products in Preventing Tumor Drug Resistance and Related Signaling Pathways
Paper: Natural Products in Preventing Tumor Drug Resistance and Related Signaling Pathways. Chuansheng Yang, et al. Molecules. 2022 Jun;27(11):3513. PMC9181879, F1
Possible Homo sapiens genes, matched automatically to the figure's text: EGFR, GRB2, PTEN, RHEB, TSC2, TSC1, APC, CTNNB1, SMURF2, SMAD2, SMAD3

Caption: Molecular mechanisms of tumor drug resistance induced by EGFR, PI3K/Akt, Wnt/β-catenin, TGF-β, and combinations of these signaling pathway inhibitors’ derivatives from natural products to overcome tumor resistance. (A) EGFR signaling pathway and its inhibitors’ derivatives from natural products. (B) PI3K/Akt signaling pathway and its inhibitors derivatives from natural products. (C) Wnt/β-catenin signaling pathway and its inhibitors’ derivatives from natural products. (D)TGF-β signaling pathway and its inhibitors’ derivatives from natural products. (E) Notch signaling pathway and its inhibitors’ derivatives from natural products.
